Possible Homo sapiens genes, matched automatically to the figure's text: FOXP1, PSEN2, FCRLA, TRAF2, ELK1, APP, GZMM, CD44, EOMES, DAB2, CD80, NCR1, DIRAS3, ATF2, HMGA1, LTA, HMGCR, IL18R1, IGHE, IL2RA, CXCR3, MAX, GHR, IRF1, MTSS1, PRKCH, B2M

Caption: Network of differentially expressed genes in transgenics at 2 months (parametric and nonparametric approaches). Using 21 differentially expressed genes as the focus gene set from the overlap of genes identified from the parametric and the nonparametric approaches and IPA, the highest-scoring network was Immunological Disease, Cellular Development, and Cellular Function and Maintenance (score = 30). Colors, arrows, lines and abbreviations are described under Figure 1.
Paper: HMGA1 drives stem cell, inflammatory pathway, and cell cycle progression genes during lymphoid tumorigenesis. Andrew Schuldenfrei, et al. BMC Genomics. 2011;12:549-549. PMC3245506, F3
Pathway figure: Network of differentially expressed genes in transgenics at 2 months (parametric and nonparametric approaches)
